ASM4, Asm4p (Saccharomyces cerevisiae S288c)
============================================

Lipid-related gene in the LIPID MAPS Proteome Database (LMP007188). Gene ID 851470. UniProt Q05166.

Synonyms: NUP59
Alternate names: Asm4p
Function: Functions as a component of the nuclear pore complex (NPC). NPC components, collectively referred to as nucleoporins (NUPs), can play the role of both NPC structural components and of docking or interaction partners for transiently associated nuclear transport factors. Active directional transport is assured by both, a Phe-Gly (FG) repeat affinity gradient for these transport factors across the NPC and a transport cofactor concentration gradient across the nuclear envelope (GSP1 and GSP2 GTPases associated predominantly with GTP in the nucleus, with GDP in the cytoplasm). May have a mitosis control function (By similarity). {ECO:0000250}.
Ptm: Phosphorylated by CDC28. {ECO:0000269 PubMed:14574415, ECO:0000269 PubMed:19779198}.
Similarity: Contains 1 RRM Nup35-type domain. {ECO:0000255 PROSITE-ProRule:PRU00804}.
Subcellular Location: Nucleus, nuclear pore complex. Nucleus membrane; Peripheral membrane protein; Cytoplasmic side. Nucleus membrane; Peripheral membrane protein; Nucleoplasmic side. Note=Symmetric distribution.
Subunit: The nuclear pore complex (NPC) constitutes the exclusive means of nucleocytoplasmic transport. NPCs allow the passive diffusion of ions and small molecules and the active, nuclear transport receptor-mediated bidirectional transport of macromolecules such as proteins, RNAs, ribonucleoparticles (RNPs), and ribosomal subunits across the nuclear envelope. The 55-60 MDa NPC is composed of at least 31 different subunits: ASM4, CDC31, GLE1, GLE2, NDC1, NIC96, NSP1, NUP1, NUP2, NUP100, NUP116, NUP120, NUP133, NUP145, NUP157, NUP159, NUP170, NUP188, NUP192, NUP42, NUP49, NUP53, NUP57, NUP60, NUP82, NUP84, NUP85, POM152, POM34, SEH1 and SEC1. Due to its 8-fold rotational symmetry, all subunits are present with 8 copies or multiples thereof. ASM4 may form a subcomplex with NUP53, NDC1, and NUP170.
GO function: nucleocytoplasmic transporter activity (IPI); phospholipid binding (IDA); single-stranded DNA binding (IDA)
GO process: mRNA export from nucleus in response to heat stress (IMP); mitotic nuclear division (IEA); mitotic spindle assembly checkpoint (IMP); nuclear pore organization (IGI); protein transport (IEA)
GO component: nuclear pore (IDA); nuclear pore central transport channel (IDA)
Domains: RNA-recognition motif (RRM) Nup35-type domain